Kinetic measurements of one enzymatic reaction
Escherichia coli: acid phosphatase (EC 3.1.3.2), aphA (P0AE22). Source: Biochemical characterization of the class B acid phosphatase (AphA) of Escherichia coli MG1655 (PMID 16297670).
  - forward direction; rate law Michaelis-Menten; recombinant; pH 6, 37 °C; concentration(unknown compound) 1.42e-08 M, kcat 91 s^-1, Km(Cytidine 3'-phosphate) 9e-06 M, kcat/Km(Cytidine 3'-phosphate) 1e+07 M^-1 s^-1
Escherichia coli: 3'-nucleotidase (EC 3.1.3.6).
  - forward direction; rate law Michaelis-Menten; pH 7, 37 °C; kcat 5.93 ± 0.44 s^-1, kcat/Km(Cytidine 3'-phosphate) 1.6e+04 M^-1 s^-1, Vmax 0.0002017 ± 1.5e-05 mol s^-1 g^-1, concentration(unknown compound) 0.00125 to 0.01 mg/ml, concentration(Cytidine 3'-phosphate) 5e-06 to 0.002 M, concentration(Mn2+) 0.0005 M, Km(Cytidine 3'-phosphate) 0.00037 ± 8e-05 M

Reaction: H2O + Cytidine 3'-phosphate <-> Phosphate + Cytidine (SABIO-RK)